Lipid IV(A) (cpd02993) in ModelSEED biochemistry

formula C68H126N2O23P2, charge -4, mass 1402.0; SMILES CCCCCCCCCCC[C@@H](O)CC(=O)N[C@H]1[C@H](OC[C@H]2O[C@H](OP(=O)([O-])[O-])[C@H](NC(=O)C[C@H](O)CCCCCCCCCCC)[C@@H](OC(=O)C[C@H](O)CCCCCCCCCCC)[C@@H]2O)O[C@H](CO)[C@@H](OP(=O)([O-])[O-])[C@@H]1OC(=O)C[C@H](O)CCCCCCCCCCC; InChIKey KVJWZTLXIROHIL-QDORLFPLSA-J

Synonyms: 2,3,2'3'-Tetrakis(3-hydroxytetradecanoyl)-D-glucosaminyl-1,6-beta-D- glucosamine 1,4'-bisphosphate; 2,3,2'3'-Tetrakis(3-hydroxytetradecanoyl)-D-glucosaminyl-1,6-beta-D-glucosamine 1,4'-bisphosphate; 2,3,2'3'-Tetrakis(beta-hydroxymyristoyl)-D-glucosaminyl-1,6-beta-D- glucosamine 1,4'-bisphosphate; 2,3,2'3'-Tetrakis(beta-hydroxymyristoyl)-D-glucosaminyl-1,6-beta-D-glucosamine 1,4'-bisphosphate; 2-Deoxy-2-{[(3R)-3-hydroxytetradecanoyl]amino}-3-O-[(3R)-3-hydroxytetradecanoyl]-4-O-phospho-beta-D-glucopyranosyl-(1->6)-2-deoxy-3-O-[(3R)-3-hydroxytetradecanoyl]-2-{[(3R)-3-hydroxytetradecanoyl]amino}-1-O-phospho-alpha-D-glucopyranose; 2-deoxy-2-{[(3R)-3-hydroxypentadecanoyl]amino}-3-O-[(3R)-3-hydroxytetradecanoyl]-4-O-phosphono-beta-D-glucopyranosyl-(1->6)-2-deoxy-3-O-[(3R)-3-hydroxytetradecanoyl]-2-{[(3R)-3-hydroxytetradecanoyl]amino}-1-O-phosphono-alpha-D-glucopyranose; 2-deoxy-6-O-(2-deoxy-3-O-[(3R)-3-hydroxytetradecanoyl]-2-[(3R)-3-hydroxytetradecanamido]-4-O-phosphonato-beta-D-glucopyranosyl)-3-O-[(3R)-3-hydroxytetradecanoyl]-2-[(3R)-3-hydroxytetradecanamido]-1-O-phosphonato-alpha-D-glucopyranose; Lipid A disaccharide bisphosphate

KEGG C04919; MetaCyc LIPID-IV-A; ChEBI 58603; BiGG lipidA

Formed in:
- ATP + Lipid A disaccharide <=> ADP + H+ + Lipid IV(A) (rxn03181, EC 2.7.1.130)
Consumed in:
- CMP-KDO + Lipid IV(A) => CMP + H+ + KDO-lipid IV(A) (rxn03182, EC 2.4.99.12)
- Lipid IV(A) + Undecaprenyl phosphate alpha-L-Ara4N <=> di-trans,poly-cis-Undecaprenyl phosphate + Lipid IIA (rxn16615, EC 2.4.2.43)
- Lipid IV(A) + CMP-8-amino-3,8-dideoxy-alpha-D-manno-octulosonate <=> CMP + H+ + alpha-Kdo8N-(2->6)-lipid IVA (rxn45144, EC 2.4.99.-)
- Lipid IV(A) + CPD-17523 <=> 2-Acylglycero-Phosphocholines + lipid IVB (rxn45459)
- Lipid IV(A) + CPD-17523 <=> lipid IVB + a 2-acyl-sn-glycero-3-phosphocholine (rxn52361)
- Lipid IV(A) + 1,2-dipalmitoyl-phosphatidylserine <=> lipid IVB + 2-palmitoyl-sn-glycero-3-phosphoserine (rxn60041)